n-acetylglutamyl-phosphate (cpd02552) in ModelSEED biochemistry

formula C7H9NO8P, charge -3, mass 267.0; SMILES CC(=O)N[C@@H](CCC(=O)OP(=O)([O-])[O-])C(=O)[O-]; InChIKey FCVIHFVSXHOPSW-YFKPBYRVSA-K

Synonyms: (2S)-2-acetamido-5-oxo-5-(phosphonatooxy)pentanoate; N-acetyl-5-glutamyl phosphate; N-acetyl-L-glutamate-5-phosphate; N-acetyl-glutamyl-P; N-acetylglutamyl-P; N-Acetyl-L-glutamate 5-phosphate; N-Acetyl-L-glutamyl 5-phosphate; N-acetyl-L-gamma-glutamyl phosphate trianion

KEGG C04133; MetaCyc N-ACETYL-GLUTAMYL-P; ChEBI 57936; BiGG acg5p

Formed in:
- ATP + N-Acetyl-L-glutamate <=> ADP + n-acetylglutamyl-phosphate (rxn01917, EC 2.7.2.8)
- NADP + Phosphate + 2-Acetamido-5-oxopentanoate <=> NADPH + H+ + n-acetylglutamyl-phosphate (rxn02465, EC 1.2.1.38)